Organism: Mus musculus

Ligands in cell-cell communication lists:
- Ccl2 (C-C motif chemokine 2): listed by Baccin 2020, Cain 2020, CellChatDB v2, CellTalkDB, ConnectomeDB2025, LIANA mouse consensus, NicheNet v1, Yuzwa 2016; CCL signalling; secreted signaling; KEGG: mmu04060; inferred from the human pair; Chemokine; secreted ligand; curators' verdict: correct; PMID 25772168, 10699158, 10529171, 10770925, 12554737, 15207250, 9287323, 24890717
- Ccl24 (C-C motif chemokine 24): listed by Baccin 2020, Cain 2020, CellTalkDB, ConnectomeDB2025, Ding 2016, LIANA mouse consensus, NicheNet v1, OmniPath ligrecextra; inferred from the human pair; inhibition; Chemokine; secreted ligand; curators' verdict: not expressed; PMID 9365122, 15207250
- Ccl7 (C-C motif chemokine 7): listed by Baccin 2020, Cain 2020, CellChatDB v2, CellTalkDB, ConnectomeDB2025, NicheNet v1, OmniPath ligrecextra, Yuzwa 2016; CCL signalling; secreted signaling; KEGG: mmu04060; inferred from the human pair; stimulation; Chemokine; secreted ligand; curators' verdict: correct; PMID 18420193, 17364026, 12554737, 8530354, 11264152, 15207250, 7759884, 9115216, 12149192, 9276730, 22633458, 9336350, 9346309, 10699158, 9195948, 9312096
- Ccl11 (Eotaxin): listed by Baccin 2020, Cain 2020, CellTalkDB, ConnectomeDB2025, LIANA mouse consensus, NicheNet v1, OmniPath ligrecextra; inferred from the human pair; stimulation; Chemokine; secreted ligand; curators' verdict: correct; PMID 11264152, 12554737, 15207250, 8530354, 7759884, 9115216, 12149192, 9276730, 22633458, 9336350, 9346309, 10699158, 9195948, 9312096
- Ccl12 (C-C motif chemokine 12): listed by Baccin 2020, CellChatDB v2, CellTalkDB, ConnectomeDB2025, LIANA mouse consensus, NicheNet v1, OmniPath ligrecextra; CCL signalling; secreted signaling; KEGG: mmu04060; stimulation; Chemokine; secreted ligand; curators' verdict: not expressed; PMID 10714678, 16543609, 10529171, 8530354, 9287323, 20219869, 15207250, 7759884, 12554737, 11310855, 9115216, 9276730, 11470772, 9169459, 9837883, 22633458, 10770925, 9336350, 15629146, 9346309, 10699158, 28389721, 10488147, 9312096, 35570218
- Ccl8 (C-C motif chemokine 8): listed by Baccin 2020, Cain 2020, CellChatDB v2, CellTalkDB, ConnectomeDB2025, NicheNet v1, Yuzwa 2016; CCL signalling; secreted signaling; KEGG: mmu04060; inferred from the human pair; Chemokine; secreted ligand; curators' verdict: correct; PMID 9115216, 12149192, 12554737, 28362325
- Ccl26: listed by Baccin 2020, Cain 2020, CellTalkDB, NicheNet v1; Chemokine; secreted ligand; curators' verdict: not expressed; PMID 24218476, 15207250
- Ccl27b: listed by CellChatDB v2, LIANA mouse consensus; CCL signalling; secreted signaling; KEGG: mmu04060
- Ccl6 (C-C motif chemokine 6): listed by Baccin 2020, CellChatDB v2; CCL signalling; secreted signaling; KEGG: mmu04060; Chemokine; secreted ligand; curators' verdict: correct; PMID 17364026
- Cytl1: listed by ConnectomeDB2025, LIANA mouse consensus; PMID 27084102
- Defb14 (Beta-defensin 14): listed by Baccin 2020, OmniPath ligrecextra; secreted ligand; curators' verdict: not expressed; PMID 23390582, 20483750
- Gm13306: listed by LIANA mouse consensus, NicheNet v1; predicted
- Msmp (Prostate-associated microseminoprotein): listed by ConnectomeDB2025, LIANA mouse consensus; PMID 28698550
- A0A0R4J0X6: listed by OmniPath ligrecextra; stimulation
- Agt (Angiotensinogen): listed by NicheNet v1; predicted
- Anxa1 (Annexin A1): listed by NicheNet v1; predicted
- Apln (Apelin): listed by NicheNet v1; predicted
- App (Amyloid-beta precursor protein): listed by NicheNet v1; predicted
- C3 (Complement C3): listed by NicheNet v1; predicted
- CCL13: listed by Yuzwa 2016
- CCL16: listed by Yuzwa 2016
- Ccl19 (C-C motif chemokine 19): listed by NicheNet v1; predicted
- Ccl20 (C-C motif chemokine 20): listed by NicheNet v1; predicted
- Ccl21a (C-C motif chemokine 21a): listed by NicheNet v1; predicted
- Ccl25 (C-C motif chemokine 25): listed by NicheNet v1; predicted
- Ccl27 (C-C motif chemokine 27): listed by OmniPath ligrecextra; stimulation
- Ccl27a: listed by CellChatDB v2; CCL signalling; secreted signaling; KEGG: mmu04060
- Ccl28 (C-C motif chemokine 28): listed by NicheNet v1; predicted
- Ccl5 (C-C motif chemokine 5): listed by NicheNet v1; predicted
- Cort (Cortistatin): listed by NicheNet v1; predicted
- Cxcl1 (Growth-regulated alpha protein): listed by NicheNet v1; predicted
- Cxcl10 (C-X-C motif chemokine 10): listed by NicheNet v1; predicted
- Cxcl11 (C-X-C motif chemokine 11): listed by NicheNet v1; predicted
- Cxcl12 (Stromal cell-derived factor 1): listed by NicheNet v1; predicted
- Cxcl13 (C-X-C motif chemokine 13): listed by NicheNet v1; predicted
- Cxcl16 (C-X-C motif chemokine 16): listed by NicheNet v1; predicted
- Cxcl2 (C-X-C motif chemokine 2): listed by NicheNet v1; predicted
- Cxcl5 (C-X-C motif chemokine 5): listed by NicheNet v1; predicted
- Cxcl9 (C-X-C motif chemokine 9): listed by NicheNet v1; predicted
- Defb10 (Beta-defensin 10): listed by Cain 2020
- F8VQM2: listed by OmniPath ligrecextra; inhibition; PMID 15207250, 22633458, 12689946
- Gal (Galanin peptides): listed by NicheNet v1; predicted
- Gm2506: listed by LIANA mouse consensus
- Hc: listed by NicheNet v1; predicted
- Hebp1 (Heme-binding protein 1): listed by NicheNet v1; predicted
- Insl5 (Insulin-like peptide INSL5): listed by NicheNet v1; predicted
- Kng1 (Kininogen-1): listed by NicheNet v1; predicted
- LOC100861978: listed by LIANA mouse consensus
- Mmp2 (72 kDa type IV collagenase): listed by LIANA mouse consensus
- Nms (Neuromedin-S): listed by NicheNet v1; predicted
- Nmu (Neuromedin-U): listed by NicheNet v1; predicted
- Npb (Neuropeptide B): listed by NicheNet v1; predicted
- Npw: listed by NicheNet v1; predicted
- Npy (Pro-neuropeptide Y): listed by NicheNet v1; predicted
- Pdyn (Proenkephalin-B): listed by NicheNet v1; predicted
- Penk (Proenkephalin-A): listed by NicheNet v1; predicted
- Pf4 (Platelet factor 4): listed by NicheNet v1; predicted
- Pmch (Pro-MCH): listed by NicheNet v1; predicted
- Pnoc (Prepronociceptin): listed by NicheNet v1; predicted
- Pomc (Pro-opiomelanocortin): listed by NicheNet v1; predicted
- Ppbp: listed by NicheNet v1; predicted
- Ppy (Pancreatic polypeptide prohormone): listed by NicheNet v1; predicted
- Pyy (Peptide YY): listed by NicheNet v1; predicted
- Rln3 (Relaxin-3): listed by NicheNet v1; predicted
- Saa1 (Serum amyloid A-1 protein): listed by NicheNet v1; predicted
- Sst (Somatostatin): listed by NicheNet v1; predicted

Receptor: Ccr2
Protein name: C-C chemokine receptor type 2